Pathway figure: Genome-wide association, RNA-seq and iTRAQ analyses identify candidate genes controlling radicle length of wheat
Paper: Genome-wide association, RNA-seq and iTRAQ analyses identify candidate genes controlling radicle length of wheat. Fengdan Xu, et al. Front Plant Sci. 2022;13:939544. PMC9554269, F6
Automatic matches of the figure's words to Homo sapiens gene names (unchecked): NR4A1, ACAD8, ACAD9, ACADL, ACADM, ACADS, ACADVL, ACAD10, ACAD11, ACADSB, GCDH, IVD, ADCY1, ADCY2, ADCY3, ADCY4, ADCY5, ADCY6, ADCY7, ADCY8, ADCY9, ADCY10, CISH, EIF1, SRR, BRD2, CGA, FSHB, CHIA

Caption: Phenylpropanoid biosynthesis pathways including DEPs and DEGs for wheat radicle length. Red frames are annotated metabolic pathway targets with DEPs, and blue frames are annotated metabolic pathway targets with DEGs.
